Organism: Clostridium perfringens (strain 13 / Type A)

Sub-pathway: D-glyceraldehyde 3-phosphate and beta-D-fructose 6-phosphate from D-ribose 5-phosphate and D-xylulose 5-phosphate (non-oxidative stage)
Step 2 of 3: Transaldolase, gene tal (CPE0692), UniProt Q8XMJ6, EC 2.2.1.2
  D-sedoheptulose 7-phosphate + D-glyceraldehyde 3-phosphate = D-erythrose 4-phosphate + beta-D-fructose 6-phosphate [RHEA:17053]
  Location: Cytoplasm
  Function: Transaldolase involved in the non-oxidative phase in the pentose phosphate pathway. Catalyzes the reversible conversion of sedoheptulose-7-phosphate and D-glyceraldehyde 3-phosphate into erythrose-4-phosphate and beta-D-fructose 6-phosphate. Transaldolase is important for the balance of metabolites in the pentose-phosphate pathway.
  Evidence for the pathway: by sequence model

Pathway: pentose phosphate pathway (carbohydrate degradation) in Clostridium perfringens (strain 13 / Type A).
